Regulon: GabR regulon
Species: Ralstonia eutropha H16
Database: RegPrecise 3
Biological process: Gamma-aminobutyrate utilization
Effector: Gamma-aminobutyric acid
Regulator family: GntR/MocR
Regulator locus tag: H16_B0980
Regulog: GabR - Ralstonia
Regulator type: Transcription factor
Size: 2 genes in 1 operons
Method: comparative genomics reconstruction; positions are relative to the first gene's start codon

Regulated operons:
- gabT-gabD. Site: ATTGGCAC-(15)-AGCGGTAC-(9)-GGGCCAAG at -134 (score 9.7). Genes: gabT (H16_B0981): Gamma-aminobutyrate:alpha-ketoglutarate aminotransferase (EC 2.6.1.19); gabD (H16_B0982): Succinate-semialdehyde dehydrogenase [NADP+] (EC 1.2.1.16).
